Gene cluster studied by experiment.
Organism: Ruminiclostridium cellulolyticum
Genome: NC_011898.1, 1505662-1529139
Loci: CCEL_RS06160-CCEL_RS06210 (Ccel_1229-Ccel_1239)
Evidence: ion trap liquid chromatography, mass spectrometry, target decoy database analysis, high performance anion exchange chromatography
PMID: 20013800

Genes in order:

CCEL_RS06160, 1-1608 (+): CAZyme, GH43 + CBM6 + GH43_16
CCEL_RS06165, 1714-3339 (+): CAZyme, GH10 + CBM6
CCEL_RS06170, 3407-4981 (+): CAZyme, GH43_29 + GH43 + CBM6
CCEL_RS06175, 5004-6476 (+): CAZyme, CE1 + CBM6
CCEL_RS06180, 6552-8792 (+): CAZyme, GH43_10 + CBM6
CCEL_RS06185, 8876-10486 (+): CAZyme, GH62 + CBM6
CCEL_RS06190, 10561-12090 (+): CAZyme, GH43_29 + GH43 + CBM6
CCEL_RS06195, 12179-15046 (+): CAZyme, GH146 + CBM22
CCEL_RS06200, 15155-16969 (+): CAZyme, GH27 + CBM6
CCEL_RS06205, 16999-20367 (+): CAZyme, GH59 + CBM6
CCEL_RS06210, 20431-23478 (+): CAZyme, GH2 + CBM6

This is hemicellulose degradation locus of Ruminiclostridium cellulolyticum (PUL0386).